A KEGG ortholog group

Functional classification
- KEGG Orthology (KO) > Not Included in Pathway or Brite > Unclassified: genetic information processing > Viral proteins

This ortholog is Poxviridae RNA polymerase RPO35.
KEGG ortholog K26703
